Text mining of the figure suggests these Homo sapiens genes: H6PD, GAD1, ABAT

Caption: Metabolic pathway for the synthesis of gamma-hydroxybutyric acid (GHB) and glutamate/glutamine shuttle in neurons. Succinic semi-aldehyde (SSA) is formed in the mitochondria by GABA-transaminase (GABA-T). SSA can either be oxidized to succinate by succinic semialdehyde dehydrogenase (SSADH) in the mitochondria or transported to the cytosol where it is reduced to gamma-aminobutyric acid (GABA) by succinic semialdehyde reductase (SSR). Glutamate can form GABA by glutamate decarboxylase (GAD). Glutamine is broken down to glutamate under the action of glutaminase. Glutamate is converted to glutamine by glutamine synthetase (GS). In the low dose tramadol group, the content of SSA was down regulated and the content of GHB was up regulated. In the high dose tramadol group, the content of glutamine was down regulated and the content of GHB was up regulated.
Paper: Toxicology of tramadol following chronic exposure based on metabolomics of the cerebrum in mice. Wei Xia, et al. Sci Rep. 2020;10:11130. PMC7341866, F8
Pathway figure: Metabolic pathway for the synthesis of gamma-hydroxybutyric acid (GHB) and glutamate/glutamine shuttle in neurons
